A drug

## Properties
* Formula: C25H23ClN4O4
* Exact mass: 478.1408
* Mol weight: 478.92

## Efficacy
* Antineoplastic, Bruton's tyrosine kinase inhibitor

## Targets
* BTK

## Pathways of the targets
* NF-kappa B signaling pathway (hsa04064)
* Osteoclast differentiation (hsa04380)
* Platelet activation (hsa04611)
* B cell receptor signaling pathway (hsa04662)

## Class
* Antineoplastic
* DG01918  Tyrosine kinase inhibitor
* DG02022  BTK inhibitor

This drug is Nemtabrutinib (USAN/INN).
KEGG drug D12504

## Classification
* Drug groups > Antineoplastic > DG01918  Tyrosine kinase inhibitor > DG02022  BTK inhibitor
* Target-based classification of drugs > Protein kinases > Non-receptor tyrosine kinases > TEC family > BTK

## Cross-references
* CAS: 2095393-15-8
* PubChem: 497620917
* PDB-CCD: HRA[PDBj]
